Caption: Biosynthesis routes of ceramides. Ceramides are synthesized via 3 pathways. Firstly, de novo synthesis of ceramides starts in endoplasmic reticulum by coupling amino acid serine to palmityl-CoA using palmitoyltransferase in a multi-step process and yielding dihydroceramide that will be activated into ceramide by dihydroceramide desaturase. Secondly, in Golgi apparatus ceramides can be generated by sphingomyelin hydrolysis via acidic/neutral sphingomyelinase. The third biosynthesis method is through salvage pathway in which glucosylceramide is converted into ceramides via glucosylceramidase. Moreover, ceramides can be metabolized into less toxic sphingosine that get phosphorylated to sphingosine-1phosphate via sphingosine kinase. [aSMase, acid sphingomyelinase; nSMase, neutral sphingomyelinase; SM, sphingomyelin].
Paper: Role of Ceramides in the Molecular Pathogenesis and Potential Therapeutic Strategies of Cardiometabolic Diseases: What we Know so Far. Youssef M. Shalaby, et al. Front Cell Dev Biol. 2021;9:816301. PMC8808480, F2
Pathway figure: Ceramides in the Molecular Pathogenesis and Potential Therapeutic Strategies of Cardiometabolic Diseases: What we Know so Far
